RHEA:50644: 2-(3-methylsulfanyl)propylmalate = 3-(3-methylsulfanyl)propylmalate

Left side:
- 2-(3-methylsulfanyl)propylmalate [2-(3-methylthiopropyl)malate(2−)]: CHEBI:58817; formula C8H12O5S, charge -2; SMILES CSCCCC(O)(CC(=O)[O-])C(=O)[O-]
Right side:
- 3-(3-methylsulfanyl)propylmalate [3-(3-methylthio)propylmalate(2−)]: CHEBI:133501; formula C8H12O5S, charge -2; SMILES CSCCCC(C(=O)[O-])C(O)C(=O)[O-]
Reaction SMILES (left to right): CSCCCC(O)(CC(=O)[O-])C(=O)[O-]>>CSCCCC(C(=O)[O-])C(O)C(=O)[O-]
Status: approved, chemically balanced.
Cross-references: MetaCyc RXNQT-4164; KEGG R08624
Comment: Multi-step reaction: RHEA:50652 and RHEA:50660.
Specific form of: a 2-(omega-methylsulfanyl)alkylmalate = a 3-(omega-methylsulfanyl)alkylmalate (RHEA:50628)

Literature: PMID:19597944
